# APOBEC3A
Organism: Homo sapiens

Complexes listed under this subunit:
APOBEC3A x2 [PDB; PDB:7d3v, PDB:5sww, PDB:8fii, PDB:8fij, PDB:8fim, PDB:8fik, PDB:4xxo, PDB:8fil]